UMP biosynthesis via salvage pathway in Cronobacter sakazakii (strain ATCC BAA-894) (Enterobacter sakazakii)

Class: Pyrimidine metabolism

Sub-pathway: UMP from uridine
Step 1 of 1: Uridine kinase, gene udk (ESA_01152), UniProt A7MHG8, EC 2.7.1.48
  uridine + ATP = UMP + ADP + H(+) [RHEA:16825]
  cytidine + ATP = CMP + ADP + H(+) [RHEA:24674]
  Location: Cytoplasm
  Evidence for the pathway: by sequence model
